Reactions of EC class 3.3.1 outside named pathways (BKMS-react)

1. S-inosyl-L-homocysteine + H2O = inosine + L-homocysteine
   enzyme: adenosylhomocysteinase (EC 3.3.1.1)
   note: natural substrates
   ids: MetaCyc RXN-20698; SABIO-RK 14986; BRENDA BR53052